insulin-like growth factor binding protein 1 (IGFBP1)
Organism: Homo sapiens

Receptors in cell-cell communication lists:
xxx: listed by Kirouac 2010